Pathway figure: IFNG signalling pathway
Paper: The role of IFN-γ-signalling in response to immune checkpoint blockade therapy. Chun Wai Wong, et al. Essays Biochem. 2023 Sep;67(6):991-1002. PMC10539948, F1
Text mining of the figure suggests these Homo sapiens genes: MTOR, SOCS3, SOCS1, JAK2, JAK1, EHBP1L1, PTPN2, STAT1

Caption: The IFN-γ receptor (IFNGR), a heterodimer of IFNGR1 and IFNGR2, is expressed on the surface of almost all cell types. After IFN-γ binds to IFNGR, it induces the activation of Janus kinase (JAK) 1 and JAK2 while EHBP1L1 is responsible for stabilising JAK1. These then phosphorylate tyrosine 701 (Try701) of signal transducer and activator of transcription (STAT) 1 to induce homodimer formation. STAT1 dimers enter the nucleus and bind to the IFN-γ activated sites (GASs) of target genes to initiate their transcription. A principal target is the transcription factor IRF1, which activates expression of many interferon-stimulated genes (ISGs). Additionally, IFN-γ stimulates the phosphoinositide-3-kinase–protein kinase B/Akt (PI3K-Akt) pathway, which is also required for the full activation of STAT1 in the canonical pathway. Suppressor of cytokine signalling 1/3 (SOCS1/3), LNK, and PTPN2 are responsible for acting as feedback inhibitors, deactivating JAK1/2, to maintain homeostasis of IFN-γ signalling (Created with BioRender.com).
